Dysregulated lncRNA-UCA1 contributes to the progression of gastric cancer through regulation of the PI3K-Akt-mTOR signaling pathway
Dysregulated lncRNA-UCA1 contributes to the progression of gastric cancer through regulation of the PI3K-Akt-mTOR signaling pathway. Chengyun Li, et al. Oncotarget. 2017 Nov 7;8(55):93476-93491. PMC5706812, F10

. Diagram depicting the regulation mechanism of UCA1 in the tumorigenesis of gastric cancer.

Automatic matches of the figure's words to Homo sapiens gene names (unchecked): UCA1, AKT3, MTOR, EIF4E
Automatic matches of the figure's words to Mus musculus gene names (unchecked): Akt3, Mtor, Eif4e
